# Halazone (USP/INN)
KEGG drug D02446

## Properties
- Formula: C7H5Cl2NO4S
- Exact mass: 268.9316
- Mol weight: 270.09

## Efficacy
- Disinfectant

## Cross-references
- CAS: 80-13-7
- PubChem: 7849504
- LigandBox: D02446
- J-GLOBAL: J4.442C
